Dihydroconiferyl alcohol
KEGG compound C10448
Also called: 4-Hydroxy-3-methoxy-benzenepropanol

## Properties
  Formula: C10H14O3
  Exact mass: 182.0943
  Mol weight: 182.22

## Classification
  Phytochemical compounds > Phenylpropanoids > Monolignols > Coniferyl alcohol derivatives

## Cross-references
  CAS: 2305-13-7
  PubChem: 12631
  KNApSAcK: C00002736
  NIKKAJI: J305.428D
